Ppp3r1 (MGI:MGI:107172)
Organism: Mus musculus
Type: Gene Ontology causal activity model

Annotated activities:
- Ppp3r1 acts causally upstream of or within myelination in peripheral nervous system (occurs in dorsal root ganglion) [mutant phenotype: PMID 19179536]
- Ppp3r1 acts causally upstream of or within heart development (results in development of common atrial chamber right part valve) [mutant phenotype: PMID 15339668]
- Ppp3r1 acts causally upstream of or within lung epithelial cell differentiation (occurs in lung; results in acquisition of features of epithelial cell of lung) [mutant phenotype: PMID 16998587]
- Ppp3r1 acts causally upstream of or within protein localization to nucleus (occurs in epithelial cell of lung; occurs in lung; primary input Nkx2-1) [mutant phenotype: PMID 16998587]
- Ppp3r1 acts causally upstream of or within calcineurin-NFAT signaling cascade [genetic interaction: PMID 19179536]
- Ppp3r1 acts causally upstream of or within epithelial to mesenchymal transition (occurs in endocardial cushion) [mutant phenotype: PMID 15339668]
- Ppp3r1 acts causally upstream of or within branching involved in blood vessel morphogenesis (occurs in extraembryonic vascular system) [mutant phenotype: PMID 11439183]
- Ppp3r1 acts causally upstream of or within Schwann cell development (occurs in dorsal root ganglion) [mutant phenotype: PMID 19179536]
- Ppp3r1 acts causally upstream of or within branching involved in blood vessel morphogenesis (occurs in cardiovascular system) [mutant phenotype: PMID 11439183]
- Ppp3r1 acts causally upstream of or within heart development (results in development of endocardial cushion) [mutant phenotype: PMID 15339668]
- Ppp3r1 acts causally upstream of or within protein import into nucleus (occurs in endocardial cell; primary input Nfatc1) [mutant phenotype: PMID 11439183]
- Ppp3r1 acts causally upstream of or within protein localization to nucleus (occurs in epithelial cell of lung; occurs in lung; primary input Nfatc3) [mutant phenotype: PMID 16998587]
- Ppp3r1 acts causally upstream of or within protein dephosphorylation (occurs in embryo) [mutant phenotype: PMID 11439183]
- Ppp3r1 has phosphoprotein phosphatase activity; input Nfatc1 [mutant phenotype: PMID 11439183]